Curated chemical-gene interactions, Comparative Toxicogenomics Database
Organism: Rattus norvegicus

The compound results in decreased expression of mRNA:
- Abcb11, Abcb4, Abcc3, Abcg5, Slc10a1, Slco1a1 (PMID 27765674)

The compound results in increased expression of mRNA:
- Abcc2 (PMID 27765674)

Effects on cell and tissue processes:
- the compound results in decreased regulation of heart rate, in Heart (PMID 6113292)

Compound: Perhexiline (MeSH D010480)
